Automatic matches of the figure's words to Homo sapiens gene names (unchecked): PORCN, PIF1

Caption: Genes of the Tetrapyrrole Signaling Pathway Are Differentially Expressed in Different LLM-Domain B-GATA Genotypes.(A) Schematic representation of the tetrapyrrole biosynthesis pathway, with detailed view of the chlorophyll and phytochromobilin biosynthesis pathways. Genes that are up- or downregulated in Dex-induced Pro35S:GNC:YFP:HA:GR lines compared with mock-treated samples are displayed with up- or downward facing red arrowheads, respectively. Genes that are up- or downregulated in GNC overexpression lines compared with control samples are displayed with up- or downward facing blue arrowheads (). Genes that are up- or downregulated in gnc gnl or gnc gnl gata16 gata17 gata17l (gataq) mutants compared with control samples are displayed with up- or downward facing light-green and dark-green arrowheads, respectively (; ).(B) Information on gene expression changes for the transcriptional regulators of the greening process in the same backgrounds. The respective fold changes are provided in Supplemental Figure 1 and Supplemental Data Sets 1 and 2.
Paper: LLM-Domain B-GATA Transcription Factors Play Multifaceted Roles in Controlling Greening in Arabidopsis. Emmanouil Bastakis, et al. Plant Cell. 2018 Mar;30(3):582-599. PMC5894840, F1
Pathway figure: LLM-Domain B-GATA Transcription Factors Play Multifaceted Roles in Controlling Greening in Arabidopsis
